Reaction: H2O + D-Galactosyl-N-acetyl-D-galactosaminyl-(N-acetylneuraminyl)-D-galactosyl-D-glucosylceramide <-> Galactose + N-Acetyl-D-galactosaminyl-(N-acetylneuraminyl)-D-galactosyl-D-glucosylceramide (SABIO-RK)